# protein NRD1
KEGG ortholog K15560
Symbol: NRD1

## Functional classification
- KEGG Orthology (KO) > Brite Hierarchies > Protein families: genetic information processing > Transcription machinery
- Transcription machinery > Eukaryotic type > RNA polymerase II system > Other transcription-related factors > Transcription termination factor

## Genes in model organisms
- Saccharomyces cerevisiae (budding yeast): NRD1
- Schizosaccharomyces pombe (fission yeast): seb1

## References
- Arigo JT et al. Regulation of yeast NRD1 expression by premature transcription termination. Mol Cell 21:641-51 (2006) doi:10.1016/j.molcel.2006.02.005
- Mitsuzawa H et al. Rpb7 subunit of RNA polymerase II interacts with an RNA-binding protein involved in processing of transcripts. Nucleic Acids Res 31:4696-701 (2003) doi:10.1093/nar/gkg688
